Cholates
Rattus norvegicus, Comparative Toxicogenomics Database, MeSH D020355

Cholates results in decreased activity of protein:
- Slc19a1 (PMID 14612385)

Interactions in context:
- [cocoa butter co-treated with Cholesterol, Dietary co-treated with Cholates] results in increased expression of A2M mRNA (PMID 25814186)
- [cocoa butter co-treated with Cholesterol, Dietary co-treated with Cholates] results in increased expression of A2M protein (PMID 25814186)
- [cocoa butter co-treated with Cholesterol, Dietary co-treated with Cholates] results in increased expression of COL1A1 mRNA (PMID 25814186)
- Resveratrol inhibits the reaction [[cocoa butter co-treated with Cholesterol, Dietary co-treated with Cholates] results in increased expression of COL1A1 mRNA] (PMID 25814186)
- [cocoa butter co-treated with Cholesterol, Dietary co-treated with Cholates] results in increased expression of PPARGC1A mRNA (PMID 25814186)
- Cholates inhibits the reaction [SLC19A1 protein affects the transport of Methotrexate] (PMID 14612385)
- [cocoa butter co-treated with Cholesterol, Dietary co-treated with Cholates] results in increased expression of SREBF1 mRNA (PMID 25814186)
- [cocoa butter co-treated with Cholesterol, Dietary co-treated with Cholates] results in increased expression of TGFB1 mRNA (PMID 25814186)
- [cocoa butter co-treated with Cholesterol, Dietary co-treated with Cholates] results in increased expression of TNF mRNA (PMID 25814186)
- [cocoa butter co-treated with Cholesterol, Dietary co-treated with Cholates] results in increased expression of TNFAIP3 protein (PMID 25814186)
- Resveratrol inhibits the reaction [[cocoa butter co-treated with Cholesterol, Dietary co-treated with Cholates] results in increased expression of TNFAIP3 protein] (PMID 25814186)

Effects on cell and tissue processes:
- [cocoa butter co-treated with Cholesterol, Dietary co-treated with Cholates] results in increased bilirubin transport, in Plasma (PMID 25814186)
- [[cocoa butter co-treated with Cholesterol, Dietary co-treated with Cholates] results in increased bilirubin transport] which results in increased abundance of Bilirubin, in Plasma (PMID 25814186)
- [cocoa butter co-treated with Cholesterol, Dietary co-treated with Cholates] results in decreased triglyceride homeostasis, in Liver (PMID 25814186)
- [[cocoa butter co-treated with Cholesterol, Dietary co-treated with Cholates] results in decreased triglyceride homeostasis] which results in increased abundance of Triglycerides, in Liver (PMID 25814186)
